Drug: Mercaptopurine (INN)
KEGG drug D04931
Also called: Mercaptopurine anhydrous; Purinethol (TN)

Properties:
Formula: C5H4N4S
Exact mass: 152.0157
Mol weight: 152.18

Efficacy:
Antineoplastic, Antimetabolite

Targets:
HPRT1

Pathways of the targets:
Purine metabolism (hsa00230)

Class:
Antineoplastic
DG02018  Antimetabolite
DG01958  Nucleic acid derivative, antineoplastic

Classification:
Anatomical Therapeutic Chemical (ATC) classification > L ANTINEOPLASTIC AND IMMUNOMODULATING AGENTS > L01 ANTINEOPLASTIC AGENTS > L01B ANTIMETABOLITES > L01BB Purine analogues > L01BB02 Mercaptopurine
Drug groups > Antineoplastic > DG02018  Antimetabolite > DG01958  Nucleic acid derivative, antineoplastic > DG00683  Mercaptopurine
Target-based classification of drugs > Enzymes > Transferases (EC2) > Pentosyltransferases > HPRT1

Comment:
Same as: C02380
ATC code: L01BB02
Chemical structure group: DG00683
Product (DG00683): D00161<JP/US>

Cross-references:
CAS: 50-44-2
PubChem: 47206682
ChEBI: 50667
PDB-CCD: PM6[PDBj]
LigandBox: D04931
NIKKAJI: J2.298E
